# eukaryotic translation initiation factor 2 alpha kinase 3
Class: enzyme
Family: PEK subfamily
Genes: human EIF2AK3; mouse Eif2ak3; rat Eif2ak3

Ligands:
GSK2606414 (inhibitor, inhibition, selective; pIC50 9.4; human; PMID 22827572)
GSK2656157 (inhibitor, inhibition, selective; pIC50 9.1; human; PMID 24900593)
HC-5404 (inhibitor, inhibition; pIC50 8.4; human; PMID 33895276)